MNXR120233: isopullulanase

Reaction: isomaltose (MNXM1107787) + D-glucose (MNXM1364061) = (2R,3S,4S,5R,6S)-2-(Hydroxymethyl)-6-[[(2R,3S,4S,5R,6R)-3,4,5-trihydroxy-6-[(2R,3S,4R,5R)-4,5,6-trihydroxy-2-(hydroxymethyl)oxan-3-yl]oxyoxan-2-yl]methoxy]oxane-3,4,5-triol (MNXM739373) + H2O (WATER)
Mass and charge balanced.
EC numbers: 3.2.1.57 (isopullulanase)

The same reaction in each source database:
- MetaCyc RXN-16612: panose + H2O = isomaltose + D-glucopyranose
- ModelSEED rxn45590: H2O + Panose = D-Glucose + Brachiose
